N-Carbamoylsarcosine (cpd00768) in ModelSEED biochemistry

formula C4H7N2O3, charge -1, mass 131.0; SMILES CN(CC(=O)[O-])C(N)=O; InChIKey SREKYKXYSQMOIB-UHFFFAOYSA-M

Synonyms: 2-[carbamoyl(methyl)amino]acetate; [carbamoyl(methyl)amino]acetate; carbamoyl sarcosine

KEGG C01043; MetaCyc CARBAMOYL-SARCOSINE; ChEBI 57490

Formed in:
- 2 H2O + ATP + N-Methylhydantoin => ADP + Phosphate + 2 H+ + N-Carbamoylsarcosine (rxn02281, EC 3.5.2.14)
Consumed in:
- H2O + 2 H+ + N-Carbamoylsarcosine => CO2 + NH3 + Sarcosine (rxn01140, EC 3.5.1.59)